Reaction: n ATP + 6 H+ + 6 Reduced flavodoxin + Nitrogen <-> n ADP + n Phosphate + 2 NH3 + 6 Oxidized flavodoxin (SABIO-RK)